KAAG1: innate immunity interactions
Curated in InnateDB. Organism: Homo sapiens.

LYL1 interacts with KAAG1 (physical association; KAAG1 dna). chromatin immunoprecipitation array, lymphocyte, chronic myeloid leukemia cell line, PMID 18160048